Tafamidis meglumine (JAN/USAN)
KEGG drug D09674
Also called: Vyndaqel (TN)

Properties:
  Formula: C14H7Cl2NO3. C7H17NO5
  Exact mass: 502.0910
  Mol weight: 503.33

Efficacy:
  Amyloidogenesis suppressant

Diseases:
  Hereditary transthyretin-mediated amyloidosis

Targets:
  TTR

Pathways of the targets:
  Thyroid hormone synthesis (hsa04918)

Classification:
  Anatomical Therapeutic Chemical (ATC) classification > N NERVOUS SYSTEM > N07 OTHER NERVOUS SYSTEM DRUGS > N07X OTHER NERVOUS SYSTEM DRUGS > N07XX Other nervous system drugs > N07XX08 Tafamidis
  USP drug classification > Genetic, Enzyme, or Protein Disorder: Replacement, Modifiers, Treatment > Tafamidis
  Therapeutic category of drugs in Japan > 1  Agents affecting nervous system and sensory organs > 12  Agents affecting peripheral nervous system > 129  Miscellaneous > 1290  Miscellaneous
  Therapeutic category of drugs in Japan > 2  Agents affecting individual organs > 21  Cardiovascular agents > 219  Miscellaneous > 2190  Miscellaneous
  Target-based classification of drugs > Transporters > Other transporters > Others > TTR
  New drug approvals in the USA [br08319.html] > New molecular entities and new therapeutic biological products
  New drug approvals in Japan [br08318.html] > Drugs with new active ingredients
  New drug approvals in the USA, Europe and Japan [br08328.html] > Approval dates by FDA, EMA and PMDA

Comment:
  Tafamidis stabilizes tetrameric form of the transthyretin
  Treatment of transthyretin-associated amyloidosis
  Therapeutic category: 1290 2190
  ATC code: N07XX08
  Chemical structure group: DG01009
  Product (DG01009): D09673<JP> D09674<JP/US>

Cross-references:
  CAS: 951395-08-7
  PubChem: 124490414
  LigandBox: D09674
